References for The Phospho-Glycerol/Phospho-Glycerate Transferase (PGT) Family (TC 9.B.261)

Fiedler, W. and H. Rotering. (1985). Characterization of an Escherichia coli mdoB mutant strain unable to transfer sn-1-phosphoglycerol to membrane-derived oligosaccharides. J. Biol. Chem. 260: 4799-4806.
Jackson, B.J., J.P. Bohin, and E.P. Kennedy. (1984). Biosynthesis of membrane-derived oligosaccharides: characterization of mdoB mutants defective in phosphoglycerol transferase I activity. J. Bacteriol. 160: 976-981.